Sdc2: innate immunity interactions
Curated in InnateDB. Organism: Mus musculus.

- Sdc2 interacts with Sarm1 (physical association). anti bait coimmunoprecipitation, brain, PMID 21555464